Kisspeptin in sea cucumbers and mammals
Unravelling the evolutionary history of kisspeptin. Maria I Arnone, et al. eLife. 2020;9:e58599. PMC7295571, Figure 1

Schematic showing the main organs that express kisspeptin (magenta) and/or its receptor (blue) in mammals (left panel) and sea cucumbers (right panel). The binding of kisspeptin (Kiss) to its receptor (KissR) triggers an intracellular pathway which sequentially activates the signaling molecules Ca2+/Gq/PLC/PKC/MAPK. This stimulates a molecule called ERK1/2 which regulates a number of cellular processes, including gene expression (center panel). Wang et al. showed that the signaling cascade triggered by kisspeptin regulates similar biological processes in mammals and sea cucumbers, such as reproduction, glucose metabolism and body mass.
